# mmu-miR-1902

Organism: Mus musculus
Source: miRTarBase
Content: experimentally tested microRNA to target interactions; genes are those of the organism named

Weak evidence from HITS-CLIP, PMID 21258322 (1):
Tsn

Weak evidence from HITS-CLIP, PMID 23142080 (1):
- Myo9a (myosin IXa)

Weak evidence from HITS-CLIP, PMID 23597149 (2):
Arhgef15 Itga11

Weak evidence from HITS-CLIP, PMID 25083871 (1):
Evi2b
